ZNF611 (Homo sapiens): relations recorded in Comparative Toxicogenomics Database
Gene-to-gene relations here were derived automatically, often by joining two papers through a shared chemical. They need not mean that one gene acts on the other.

ZNF611 has its state changed by AQP7 [PMID 11972053, 32406909]; AQP9 [PMID 11972053, 19341753, 32406909]; AS3MT [PMID 28537708, 32406909]; CTSL [PMID 23968587, 32406909]; GSTO1 [PMID 16930657, 32406909]; PNP [PMID 12928150, 19248796, 32406909]; SLCO1B1 [PMID 16479312, 32406909].
ZNF611 is affected by 2,3,7,8-tetrachlorodibenzodioxine [PMID 29704546]; Arsenic [PMID 25304211]; CH-223191 [PMID 29704546]; N(alpha)-methyl-L-tryptophan [PMID 31054353]; Resveratrol [PMID 23557933]; aflatoxin B1 [PMID 27153756, 30157460]; arsenite(3-) [PMID 32406909]; benzo[a]pyrene [PMID 27901495]; doxorubicin [PMID 29803840]; formaldehyde [PMID 23649840]; geraniol [PMID 27683099]; iron dichloride [PMID 35984750]; naphthoquinone [PMID 23811387]; niclosamide [PMID 36318118].
ZNF611 is in a complex with G3BP1.